Schematic pathway of HIV-1 B and C differentially influence central nervous system
HIV-1 Subtypes B and C Tat Differentially Impact Synaptic Plasticity Expression and Implicates HIV-Associated Neurocognitive Disorders. Thangavel Samikkannu, et al. Curr HIV Res. ;12(6):397-405. PMC4554345, F5

Schematic pathway of HIV-1 B and C differentially influence central nervous system. A comprehensive model showing how HIV-1 clade B and C differentially impact signaling through dendritic cells (DC), T cell and macrophages (and the closely related microglial cells) in the brain and their contribution to the pathogenesis of AIDS Dementia Complex (ADC) and neurocognitive disorders (HAND). The viral Trans activator protein (Tat) leads to secretion of neurotoxin QUIN and Arachidonic acid metabolites mediators’ which influence dopamine and mGlu receptor can activate astrocytes, and that may damage neurons differentially.
